EC 3.1.3.1, alkaline phosphatase (SABIO-RK enzyme)
Other names: phosphate-monoester phosphohydrolase (alkaline optimum); alkaline phosphomonoesterase; phosphomonoesterase; glycerophosphatase; alkaline phosphohydrolase; alkaline phenyl phosphatase; orthophosphoric-monoester phosphohydrolase (alkaline optimum)
Class: Hydrolases > Acting on ester bonds > Phosphoric monoester hydrolases

Reactions measured:
- Phosphoenolpyruvate + H2O <-> Pyruvate + Phosphate
- H2O + D-Glucose 6-phosphate <-> Phosphate + D-Glucose
- H2O + Orthophosphoric monoester <-> Phosphate + Alcohol
- Glycerone phosphate + H2O <-> Phosphate + Dihydroxyacetone
- H2O + 4-Nitrophenyl phosphate <-> Phosphate + p-Nitrophenol
- 3 H2O + 7,8-Dihydroneopterin 3'-triphosphate <-> 3 Phosphate + 7,8-Dihydroneopterin
- H2O + 6-Aminoglucose 6-phosphate <-> Phosphate + 6-Aminoglucose
- H2O + 2,4-Dinitrophenyl phosphate <-> Phosphate + 2,4-Dinitrophenol
- H2O + alpha-Naphthyl phosphate <-> Phosphate + alpha-Naphthol
- H2O + Phenolic phosphate <-> Phosphate + Phenol
- H2O + AMP <-> Phosphate + Adenosine
- H2O + Diphosphate <-> 2 Phosphate
- H2O + Glucose 6-phosphate <-> Phosphate + Glucose
- H2O + Glucose 1-phosphate <-> Phosphate + Glucose
- H2O + Ethanolamine phosphate <-> Phosphate + Ethanolamine
- H2O + p-Nitrophenylthymidine phosphate <-> dTMP + p-Nitrophenol
- H2O + Glycerol 2-phosphate <-> Phosphate + Glycerol
- ATP + H2O <-> ADP + Phosphate
- H2O + NADP+ <-> Phosphate + NAD+